DNA double strand break (DSBs) repair
Regulators of homologous recombination repair as novel targets for cancer treatment. Małgorzata Krajewska, et al. Front Genet. 2015;6:96. PMC4367534, F1

DNA double strand break (DSBs) repair. (A) DNA DSBs repair pathways in the context of cell cycle regulation. Non-homologous end joining (NHEJ) can be performed throughout the cell cycle and is indicated with the red line. Homologous recombination (HR) can only be employed in S/G2 phases of the cell cycle and is indicated in green. (B) The key steps in HR repair pathway are indicated. After DSB recognition, 5′–3′ end resection is initiated by the MRN (Mre11, Rad50, Nbs1) complex and CtIP. Subsequently, further resection by the Exo1, DNA2, and Sgs1 proteins is conducted to ensure ‘maintained’ resection. Then, resected DNA-ends are bound by replication protein A (RPA). The actual recombination step within HR repair, termed strand exchange, is executed by the recombinase Rad51. Rad51 replaces RPA to eventually assemble helical nucleoprotein filaments called ‘presynaptic filaments.’ This process is facilitated by other HR components, including BRCA1 and BRCA2. Final step of junction resolution is executed by helicases including Bloom syndrome, RecQ helicase-like (BLM) helicase.

Possible Homo sapiens genes, matched automatically to the figure's text: MRE11, RAD50, DNA2, RPA1, EXO1, RPA2, RAD51, BRCA1, BRCA2, BLM
